# C1b-C2b:*-*:C1b+C1c-C1b+C2b; C1b-C2b:*-*:C1c+C5a-C2b+C2c; C1c-C2b:O1a-*:C1b+C1b-C2b+C2b; C5a-C2c:*-*:C1b+C6a+O5a-C2b+C6a+O1a
KEGG reaction class RC02712 (atom-type changes at the reaction centre, the different atoms and the matched atoms)

[Substrate-product pairs]
- 2-Hydroxyhepta-2,4-dienedioate / 4-Hydroxy-2-oxo-heptanedioate

[Reactions]
- 2-Hydroxyhepta-2,4-dienedioate + H2O <=> 4-Hydroxy-2-oxo-heptanedioate (R04895)
